Tmprss6 (MGI:MGI:1919003)
GO-CAM causal activity model. Organism: Mus musculus.

Annotated activities:
- Tmprss6 acts causally upstream of or within proteolysis [PMID 12149247]
- Tmprss6 acts causally upstream of or within negative regulation of BMP signaling pathway [PMID 19751239]
- Tmprss6 acts causally upstream of or within multicellular organismal-level iron ion homeostasis [PMID 19751239]
- Tmprss6 has serine-type endopeptidase activity [PMID 12149247]
Other statements:
- Tmprss6 (located in plasma membrane) [PMID 12149247]